A biochemical reaction

## Equation
Arachidonate + Oxygen <=> 9(S)-HPETE

## Compounds
- Oxygen (C00007, O2)
- Arachidonate (C00219, C20H32O2)
- 9(S)-HPETE (C14821, C20H32O4)

## Substrate-product pairs
- Arachidonate / 9(S)-HPETE (RC00561)

## Pathways
- Arachidonic acid metabolism (map00590)

Name of this reaction: arachidonate:oxygen 9-oxidoreductase
KEGG reaction R07049

## Enzymes
- (EC 1.13.11.-)
